# RNF14 (ring finger protein 14)

Organism: Homo sapiens
Source: TRRUST v2
Content: regulatory links found by sentence-based text mining and checked by hand

Activated targets (1):
- CCND1 (cyclin D1): PMID 17510080
